A KEGG ortholog group

Name of this ortholog: Kyanoviridae/Schitoviridae thymidylate synthase
KEGG ortholog K27419
